Organism: Rhodopseudomonas palustris (strain HaA2)

Sub-pathway: 1-deoxy-D-xylulose 5-phosphate from D-glyceraldehyde 3-phosphate and pyruvate
Step 1 of 1: 1-deoxy-D-xylulose-5-phosphate synthase, gene dxs (RPB_4460), UniProt Q2IRL7, EC 2.2.1.7
  D-glyceraldehyde 3-phosphate + pyruvate + H(+) = 1-deoxy-D-xylulose 5-phosphate + CO2 [RHEA:12605]
  Cofactors: Mg(2+), thiamine diphosphate
  Function: Catalyzes the acyloin condensation reaction between C atoms 2 and 3 of pyruvate and glyceraldehyde 3-phosphate to yield 1-deoxy-D-xylulose-5-phosphate (DXP).
  Evidence for the pathway: by sequence model

Pathway: 1-deoxy-D-xylulose 5-phosphate biosynthesis (metabolic intermediate biosynthesis) in Rhodopseudomonas palustris (strain HaA2).
